Schematic depicting the proposed hypothesis that resistance exercise-induced adaptations may require the Hippo pathway effectors YAP and TAZ
The Hippo Signaling Pathway in the Regulation of Skeletal Muscle Mass and Function. Kevin I. Watt, et al. Exerc Sport Sci Rev. 2018 Apr;46(2):92-96. PMC6319272, F2

Resistance exercise activates mechanical (blue), hormonal (green) and metabolic (red) elements to induce anabolic responses in skeletal muscle. These diverse inputs have all been demonstrated to influence the phosphorylation and activity of the Hippo pathway core kinases, adaptor proteins and effectors (YAP and TAZ) in epithelial cells. We hypothesise that in skeletal muscle during resistance exercise, these external stimuli may act through the core Hippo pathway kinases (Mst1/2, Map4k1–4, 6, 7, Lats1/2 and NDR1/2), to regulate the activity of Yap, Taz and Tead to promote satellite cell activation, protein synthesis and myofiber growth. Factors that limit growth are shown in white; factors that promote growth in grey.Abbreviations: Mammalian Ste-20 like kinase 1 and 2 (Mst1/2), mitogen-activated protein kinase kinase kinase kinases (Map4k) 1–4, 6 and 7, Large Tumour Suppressor kinase 1 and 2 (Lats1/2) and the related kinases NDR1/2, WW-domain containing 1 (Sav1) and MOB1A/1B (Mob), Yes-associated protein (Yap) and transcriptional co-activator with PDZ-binding motif (Taz).

Possible Homo sapiens genes, matched automatically to the figure's text: MAP4K3, MAP4K4, MAP4K1, MAP4K2, SAV1, MST1, LATS1, LATS2, MOB1A, MOB1B
